Glycogen biosynthesis in Teredinibacter turnerae (strain ATCC 39867 / T7901)

Class: Glycan biosynthesis

Member: Glucose-1-phosphate adenylyltransferase, gene glgC (TERTU_0939), UniProt C5BQ92, EC 2.7.7.27
  alpha-D-glucose 1-phosphate + ATP + H(+) = ADP-alpha-D-glucose + diphosphate [RHEA:12120]
  Evidence for the pathway: by sequence model
